Carbon fixation pathways in prokaryotes in Thermotoga sp. RQ7
Subsystem of Gautam2020-Metabolic network of Thermotoga sp. Strain RQ7 (BioModels BIOMD0000001092), a genome-scale metabolic model of Thermotoga sp. RQ7. It holds 12 reactions and 12 genes.
The model assigns no subsystems; reactions are grouped by the KEGG pathway of their KEGG reaction, so a group may be only a fragment of its pathway.

1. Formate-tetrahydrofolate ligase, EC 6.3.4.3
   ATP + Formate + 5,6,7,8-Tetrahydrofolate ⇌ 10-Formyltetrahydrofolate + ADP + Phosphate  (cytosol)
   Genes: TRQ7_RS06120

2. Methenyltetrahydrofolate cyclohydrolase, EC 3.5.4.9, 1.5.1.15
   H2O + 5,10-Methenyltetrahydrofolate ⇌ 10-Formyltetrahydrofolate + H  (cytosol)
   Genes: TRQ7_RS06125

3. Pyruvate,phosphate dikinase, EC 2.7.9.1
   ATP + Phosphate + Pyruvate → AMP + H + Phosphoenolpyruvate + Diphosphate  (cytosol)
   Genes: TRQ7_RS03475

4. Methylenetetrahydrofolate dehydrogenase (NADP), EC 1.5.1.5
   5,10-Methylenetetrahydrofolate + NADP ⇌ 5,10-Methenyltetrahydrofolate + NADPH  (cytosol)
   Genes: TRQ7_RS06125

5. Acetyl-CoA carboxylase, EC 6.4.1.2
   Acetyl_CoA + ATP + Bicarbonate → ADP + H + Malonyl-CoA + Phosphate  (cytosol)
   Genes: TRQ7_RS01065 and TRQ7_RS01075

6. Fumarase, fumarate hydratase, EC 4.2.1.2
   Fumarate + H2O ⇌ L_Malate  (cytosol)
   Genes: TRQ7_RS02070 and TRQ7_RS02075

7. Malate dehydrogenase, EC 1.1.1.37, 1.1.1.299
   L_Malate + NAD ⇌ H + NADH; Nicotinamide adenine dinucleotide - reduced + Oxaloacetate  (cytosol)
   Genes: TRQ7_RS05350

8. 5,10-methylenetetrahydrofolate reductase (NADH), EC 1.5.1.20
   2 H + 5,10-Methylenetetrahydrofolate + NADH; Nicotinamide adenine dinucleotide - reduced ⇌ 5-Methyltetrahydrofolate + NAD  (cytosol)
   Genes: TRQ7_RS03485

9. Isocitrate dehydrogenase (NADP), EC 1.1.1.42
   Isocitrate + NADP ⇌ 2_Oxoglutarate + CO2 + NADPH  (cytosol)
   Genes: TRQ7_RS08470

10. Phosphate acetyl/butaryl transferase, EC 2.3.1.8
   Acetyl_CoA + Phosphate ⇌ Acetylphosphate + CoA  (cytosol)
   Genes: TRQ7_RS08535

11. ATP acetate phosphotransferase c, EC 2.7.2.15, 2.7.2.1
   ATP + Acetate ⇌ ADP + Acetylphosphate  (cytosol)
   Genes: TRQ7_RS03465

12. Pyruvate carboxylase, EC 6.4.1.1
   ATP + Bicarbonate + Pyruvate → ADP + H + Oxaloacetate + Phosphate  (cytosol)